Pathway figure: Acyl-CoA synthetase-4, a new regulator of mTOR and a potential therapeutic target for enhanced estrogen receptor function in receptor-positive and -negative breast cancer
Paper: Acyl-CoA synthetase-4, a new regulator of mTOR and a potential therapeutic target for enhanced estrogen receptor function in receptor-positive and -negative breast cancer. Ulises D. Orlando, et al. Oncotarget. 2015 Dec 15;6(40):42632-42650. PMC4767459, F2
Possible Homo sapiens genes, matched automatically to the figure's text: MTOR, IRS1, PTEN, PDK1, HIF1A, EIF4B, TSC1, RHEB, EIF4E, BRAF
Possible Mus musculus genes, matched automatically to the figure's text: Mtor, Irs1, ras, Pten, Pdk1, Hif1a, tp, te, Eif4b, tor, Tsc1, Rheb, Eif4e, Braf

Caption: The mTOR pathway scheme was obtained from KEGG_PATHWAY database. Analysis was performed by means of the DAVID bioinformatic tool on the basis of RPPA data. Red stars highlight ACSL4-regulated proteins in RPPA.
